MNXR162084: Phospholipid: diacylglycerol acyltransferase (16:0/16:0/16:0)

Reaction: Triacylglycerol (16:0/16:0/16:0) (MNXM1094173) + 1-hexadecanoyl-sn-glycero-3-phosphoethanolamine (MNXM32511) = 1,2-dihexadecanoyl-sn-glycerol (MNXM3132) + 1,2-dihexadecanoyl-sn-glycero-3-phosphoethanolamine (MNXM32178)
Not balanced or not checked.

The same reaction in each source database:
- BiGG PLDAGAT_PALM_PALM_PALM_PE_10_c (Phospholipid: diacylglycerol acyltransferase (16:0/16:0/16:0)): 1-Acyl-sn-glycero-3-phosphoethanolamine (n-C16:0) + Triacylglycerol (16:0/16:0/16:0) = 1,2-Diacyl-sn-glycerol (dihexadecanoyl, n-C16:0) + Phosphatidylethanolamine (dihexadecanoyl, n-C16:0)
